trichostatin A
Type: chemical
Organism: Homo sapiens
Identifier: CHEBI:46024

Targets:
- trichostatin A (chemical) down-regulates the activity of HDAC1 by chemical inhibition. PMID 17868033, PMID 20139990
- trichostatin A (chemical) down-regulates the activity of HDAC2 by chemical inhibition. PMID 20139990, PMID 17868033
- trichostatin A (chemical) down-regulates the activity of HDAC3 by chemical inhibition. PMID 17868033, PMID 20139990
- trichostatin A (chemical) down-regulates the activity of HDAC4 by chemical inhibition. PMID 17868033, PMID 20139990
- trichostatin A (chemical) down-regulates the activity of HDAC5 by chemical inhibition. PMID 20139990
- trichostatin A (chemical) down-regulates the activity of HDAC6 by chemical inhibition. PMID 17868033, PMID 20139990
- trichostatin A (chemical) down-regulates the activity of HDAC7 by chemical inhibition. PMID 20139990, PMID 17868033
- trichostatin A (chemical) down-regulates the activity of HDAC8 by chemical inhibition. PMID 17868033, PMID 20139990
- trichostatin A (chemical) down-regulates the activity of HDAC9 by chemical inhibition. PMID 17868033, PMID 20139990